Organism: Homo sapiens

Subunits
Integrin alpha-4 (ITGA4, UniProt P13612). Integrins alpha-4/beta-1 (VLA-4) and alpha-4/beta-7 are receptors for fibronectin. They recognize one or more domains within the alternatively spliced CS-1 and CS-5 regions of fibronectin. They are also receptors for VCAM1. Integrin alpha-4/beta-1 recognizes the sequence Q-I-D-S in VCAM1. Integrin alpha-4/beta-7 is also a receptor for MADCAM1. It recognizes the sequence L-D-T in MADCAM1. On activated endothelial cells integrin VLA-4 triggers homotypic aggregation for most VLA-4-positive leukocyte cell lines. It may also participate in cytolytic T-cell interactions with target cells.
Integrin beta-1 (ITGB1, UniProt P05556)
Thrombospondin-2 (THBS2, UniProt P35442). Adhesive glycoprotein that mediates cell-to-cell and cell-to-matrix interactions. Ligand for CD36 mediating antiangiogenic properties.

Enzyme or complex: ITGA4-ITGB1-THBS2 complex